A compound

Properties:
  Formula: C10H16N5O14P3
  Exact mass: 522.9907
  Mol weight: 523.18

Reactions:
  GTP + S-Adenosyl-L-methionine + Reduced acceptor <=> this compound + 5'-Deoxyadenosine + L-Methionine + Acceptor (R09394, EC 4.1.99.22)
  this compound + H2O <=> Precursor Z + Diphosphate (R11372, EC 4.6.1.17)

Pathways:
  Folate biosynthesis (map00790)
  Metabolic pathways (map01100)
  Biosynthesis of cofactors (map01240)

Modules:
  Molybdenum cofactor biosynthesis, GTP => molybdenum cofactor (M00880)

This compound is (8S)-3',8-Cyclo-7,8-dihydroguanosine 5'-triphosphate.
KEGG compound C21310

Cross-references:
  PubChem: 319075052
